# Nmu
Organism: Mus musculus
Protein name: Neuromedin-U

Receptors in cell-cell communication lists:
1. Nmur2 (Neuromedin-U receptor 2): listed by Baccin 2020, Cain 2020, CellChatDB v2, CellTalkDB, ConnectomeDB2025, LIANA mouse consensus, NicheNet v1, OmniPath ligrecextra, Skelly 2018, Yuzwa 2016; NMU signalling; secreted signaling; KEGG: mmu04080; inferred from the human pair; stimulation; secreted ligand; curators' verdict: not expressed; PMID 15585845, 10894543, 10899166, 15292653, 15331768, 10887190, 36575163, 35440625
2. Nmur1 (Neuromedin-U receptor 1): listed by Baccin 2020, Cain 2020, CellChatDB v2, CellTalkDB, ConnectomeDB2025, LIANA mouse consensus, NicheNet v1, OmniPath ligrecextra, Skelly 2018; NMU signalling; secreted signaling; KEGG: mmu04080; inferred from the human pair; stimulation; secreted ligand; curators' verdict: not expressed; PMID 10894543, 10811630, 10899166, 15292653, 15331768, 35440625
3. Mtnr1a (Melatonin receptor type 1A): listed by LIANA mouse consensus, NicheNet v1, OmniPath ligrecextra; predicted; PMID 32196115
4. Adra2a (Alpha-2A adrenergic receptor): listed by LIANA mouse consensus, OmniPath ligrecextra; PMID 32196115
5. Ackr3 (Atypical chemokine receptor 3): listed by NicheNet v1; predicted
6. Agtr1a (Type-1 angiotensin II receptor A): listed by NicheNet v1; predicted
7. Agtr2 (Type-2 angiotensin II receptor): listed by NicheNet v1; predicted
8. Aplnr (Apelin receptor): listed by NicheNet v1; predicted
9. Avpr1a (Vasopressin V1a receptor): listed by NicheNet v1; predicted
10. Avpr1b (Vasopressin V1b receptor): listed by NicheNet v1; predicted
11. Bdkrb1 (B1 bradykinin receptor): listed by NicheNet v1; predicted
12. Bdkrb2 (B2 bradykinin receptor): listed by NicheNet v1; predicted
13. C3ar1 (C3a anaphylatoxin chemotactic receptor): listed by NicheNet v1; predicted
14. C5ar1 (C5a anaphylatoxin chemotactic receptor 1): listed by NicheNet v1; predicted
15. Cckar (Cholecystokinin receptor type A): listed by NicheNet v1; predicted
16. Cckbr (Gastrin/cholecystokinin type B receptor): listed by NicheNet v1; predicted
17. Ccr1 (C-C chemokine receptor type 1): listed by NicheNet v1; predicted
18. Ccr10 (C-C chemokine receptor type 10): listed by NicheNet v1; predicted
19. Ccr2 (C-C chemokine receptor type 2): listed by NicheNet v1; predicted
20. Ccr3 (Probable C-C chemokine receptor type 3): listed by NicheNet v1; predicted
21. Ccr4 (C-C chemokine receptor type 4): listed by NicheNet v1; predicted
22. Ccr5 (C-C chemokine receptor type 5): listed by NicheNet v1; predicted
23. Ccr6 (C-C chemokine receptor type 6): listed by NicheNet v1; predicted
24. Ccr7 (C-C chemokine receptor type 7): listed by NicheNet v1; predicted
25. Ccr8 (C-C chemokine receptor type 8): listed by NicheNet v1; predicted
26. Ccr9 (C-C chemokine receptor type 9): listed by NicheNet v1; predicted
27. Cxcr1 (C-X-C chemokine receptor type 1): listed by NicheNet v1; predicted
28. Cxcr2 (C-X-C chemokine receptor type 2): listed by NicheNet v1; predicted
29. Cxcr3 (C-X-C chemokine receptor type 3): listed by NicheNet v1; predicted
30. Cxcr4 (C-X-C chemokine receptor type 4): listed by NicheNet v1; predicted
31. Cxcr5 (C-X-C chemokine receptor type 5): listed by NicheNet v1; predicted
32. Cxcr6 (C-X-C chemokine receptor type 6): listed by NicheNet v1; predicted
33. Ednra (Endothelin-1 receptor): listed by NicheNet v1; predicted
34. Ednrb (Endothelin receptor type B): listed by NicheNet v1; predicted
35. F2r (Proteinase-activated receptor 1): listed by NicheNet v1; predicted
36. F2rl1 (Proteinase-activated receptor 2): listed by NicheNet v1; predicted
37. F2rl2 (Proteinase-activated receptor 3): listed by NicheNet v1; predicted
38. F2rl3 (Proteinase-activated receptor 4): listed by NicheNet v1; predicted
39. Fpr1 (N-formyl peptide receptor 1): listed by NicheNet v1; predicted
40. Fpr2 (Formyl peptide receptor 2): listed by NicheNet v1; predicted
41. G5E8D5: listed by OmniPath ligrecextra; PMID 32196115
42. Galr1 (Galanin receptor type 1): listed by NicheNet v1; predicted
43. Galr2 (Galanin receptor type 2): listed by NicheNet v1; predicted
44. Galr3 (Galanin receptor type 3): listed by NicheNet v1; predicted
45. Gcgr (Glucagon receptor): listed by NicheNet v1; predicted
46. Ghsr (Growth hormone secretagogue receptor type 1): listed by NicheNet v1; predicted
47. Gnrhr (Gonadotropin-releasing hormone receptor): listed by NicheNet v1; predicted
48. Grm4 (Metabotropic glutamate receptor 4): listed by NicheNet v1; predicted
49. Grm7 (Metabotropic glutamate receptor 7): listed by LIANA mouse consensus
50. Grpr (Gastrin-releasing peptide receptor): listed by NicheNet v1; predicted
51. Hcrtr1 (Orexin/Hypocretin receptor type 1): listed by NicheNet v1; predicted
52. Hcrtr2 (Orexin receptor type 2): listed by NicheNet v1; predicted
53. Hrh1 (Histamine H1 receptor): listed by NicheNet v1; predicted
54. Hrh3 (Histamine H3 receptor): listed by NicheNet v1; predicted
55. Hrh4 (Histamine H4 receptor): listed by NicheNet v1; predicted
56. Htr1a (5-hydroxytryptamine receptor 1A): listed by NicheNet v1; predicted
57. Htr1b (5-hydroxytryptamine receptor 1B): listed by NicheNet v1; predicted
58. Htr1d (5-hydroxytryptamine receptor 1D): listed by NicheNet v1; predicted
59. Htr1f (5-hydroxytryptamine receptor 1F): listed by NicheNet v1; predicted
60. Htr2a (5-hydroxytryptamine receptor 2A): listed by NicheNet v1; predicted
61. Htr2b (5-hydroxytryptamine receptor 2B): listed by NicheNet v1; predicted
62. Htr2c (5-hydroxytryptamine receptor 2C): listed by NicheNet v1; predicted
63. Htr5a (5-hydroxytryptamine receptor 5A): listed by NicheNet v1; predicted
64. Il20rb: listed by NicheNet v1; predicted
65. Kiss1r (KiSS-1 receptor): listed by NicheNet v1; predicted
66. Lpar1 (Lysophosphatidic acid receptor 1): listed by NicheNet v1; predicted
67. Lpar2 (Lysophosphatidic acid receptor 2): listed by NicheNet v1; predicted
68. Lpar4 (Lysophosphatidic acid receptor 4): listed by NicheNet v1; predicted
69. Mchr1 (Melanin-concentrating hormone receptor 1): listed by NicheNet v1; predicted
70. Mtnr1b (Melatonin receptor type 1B): listed by NicheNet v1; predicted
71. Nmbr (Neuromedin-B receptor): listed by NicheNet v1; predicted
72. Npbwr1 (Neuropeptides B/W receptor type 1): listed by NicheNet v1; predicted
73. Npffr1: listed by NicheNet v1; predicted
74. Npffr2 (Neuropeptide FF receptor 2): listed by NicheNet v1; predicted
75. Npsr1 (Neuropeptide S receptor): listed by NicheNet v1; predicted
76. Npy1r (Neuropeptide Y receptor type 1): listed by NicheNet v1; predicted
77. Npy2r (Neuropeptide Y receptor type 2): listed by NicheNet v1; predicted
78. Npy4r (Neuropeptide Y receptor type 4): listed by NicheNet v1; predicted
79. Npy5r (Neuropeptide Y receptor type 5): listed by NicheNet v1; predicted
80. Ntsr1 (Neurotensin receptor type 1): listed by NicheNet v1; predicted
81. Ntsr2 (Neurotensin receptor type 2): listed by NicheNet v1; predicted
82. Oprd1 (Delta-type opioid receptor): listed by NicheNet v1; predicted
83. Oprk1 (Kappa-type opioid receptor): listed by NicheNet v1; predicted
84. Oprl1 (Nociceptin receptor): listed by NicheNet v1; predicted
85. Oprm1 (Mu-type opioid receptor): listed by NicheNet v1; predicted
86. Oxtr (Oxytocin receptor): listed by NicheNet v1; predicted
87. P2ry14 (P2Y purinoceptor 14): listed by NicheNet v1; predicted
88. Prokr1 (Prokineticin receptor 1): listed by NicheNet v1; predicted
89. Prokr2 (Prokineticin receptor 2): listed by NicheNet v1; predicted
90. Ptgdr2 (Prostaglandin D2 receptor 2): listed by NicheNet v1; predicted
91. Qrfpr (Pyroglutamylated RF-amide peptide receptor): listed by NicheNet v1; predicted
92. Rxfp3 (Relaxin-3 receptor 1): listed by NicheNet v1; predicted
93. Rxfp4 (Relaxin-3 receptor 2): listed by NicheNet v1; predicted
94. Sstr1 (Somatostatin receptor type 1): listed by NicheNet v1; predicted
95. Sstr2 (Somatostatin receptor type 2): listed by NicheNet v1; predicted
96. Sstr3 (Somatostatin receptor type 3): listed by NicheNet v1; predicted
97. Sstr4 (Somatostatin receptor type 4): listed by NicheNet v1; predicted
98. Sstr5 (Somatostatin receptor type 5): listed by NicheNet v1; predicted
99. Tacr1 (Substance-P receptor): listed by NicheNet v1; predicted
100. Tacr2 (Substance-K receptor): listed by NicheNet v1; predicted
101. Tacr3 (Neuromedin-K receptor): listed by NicheNet v1; predicted
102. Trhr (Thyrotropin-releasing hormone receptor): listed by NicheNet v1; predicted
103. Uts2r (Urotensin-2 receptor): listed by NicheNet v1; predicted
104. Xcr1 (Chemokine XC receptor 1): listed by NicheNet v1; predicted